Pgr, progesterone receptor (Mus musculus)
=========================================

Lipid-related gene in the LIPID MAPS Proteome Database (LMP002396). Gene ID 18667. UniProt Q8BW69.

Synonyms: 9930019P03Rik; BB114106; ENSMUSG00000074510; NR3C3; PR; PR-A; PR-B
Map Location: 9 A1 9
Similarity: Belongs to the nuclear hormone receptor family.
Similarity: Contains nuclear receptor DNA-binding domain.
GO function: RNA polymerase II core promoter proximal region sequence-specific DNA binding (IEA); RNA polymerase II core promoter proximal region sequence-specific DNA binding transcription factor activity involved in positive regulation of transcription (IEA); ligand-activated sequence-specific DNA binding RNA polymerase II transcription factor activity (IMP); steroid binding (IEA); steroid hormone receptor activity (IDA); zinc ion binding (IEA)
GO process: epithelial cell maturation (IMP); mammary gland development (IMP); negative regulation of gene expression (IEA); ovulation from ovarian follicle (IMP); progesterone receptor signaling pathway (IDA); regulation of epithelial cell proliferation (IMP); regulation of transcription, DNA-templated (IMP); tertiary branching involved in mammary gland duct morphogenesis (IMP)
GO component: nucleus (IC)
Domains: Nuclear hormone receptor, ligand-binding; Nuclear hormone receptor, ligand-binding, core; Progesterone receptor; Steroid hormone receptor; Zinc finger, NHR/GATA-type; Zinc finger, nuclear hormone receptor-type